Relations of Homo sapiens HAS3 in HumanCyc, through Pathway Commons
The pairs below are inferred automatically from reactions and complexes. Any citations are for those, not for the pair itself.

HAS3 catalyses a step that follows the step catalysed by HAS1; HAS2 [PMID 8651928, 8798477, 8798544, 9083017, 12512858]; SLC35A3; SLC35B4; SLC35D1 [PMID 8651928, 8798477, 8798544, 9083017, 11322953, 12512858]; SLC35D2 [PMID 8651928, 8798477, 8798544, 9083017, 12512858, 15082721 and 1 more]; UAP1 [PMID 8025165, 8651928, 8798477, 8798544, 9083017, 9603950 and 1 more]; UGDH [PMID 8651928, 8798477, 8798544, 9083017, 9296457, 9737970 and 1 more].
HAS3 catalyses a step that precedes the step catalysed by HAS1; HAS2 [PMID 8651928, 8798477, 8798544, 9083017, 12512858]; NME1 [PMID 8651928, 8798477, 8798544, 9083017, 9924799, 12512858]; NME2 [PMID 8651928, 8798477, 8798544, 9083017, 9924799, 12512858]; NME2P1; NME3 [PMID 8651928, 8798477, 8798544, 9083017, 12512858]; NME4 [PMID 9098850]; NME5; NME6 [PMID 8651928, 8798477, 8798544, 9083017, 12512858]; NME7; RRM1 [PMID 8651928, 8798477, 8798544, 9083017, 12512858, 14729598 and 1 more]; RRM2 [PMID 8651928, 8798477, 8798544, 9083017, 12512858, 14729598 and 1 more]; RRM2B.
HAS3 controls consumption of UDP-N-acetyl-alpha-D-glucosamine(2-) [PMID 8651928, 8798477, 8798544, 9083017, 12512858]; UDP-alpha-D-glucuronate(3-) [PMID 8651928, 8798477, 8798544, 9083017, 12512858].
HAS3 controls production of UDP(3-) [PMID 8651928, 8798477, 8798544, 9083017, 12512858].